RHEA:57336: 3-O-[beta-D-GlcA-(1->3)-beta-D-Xyl-(1->4)-Rib-ol-P-Rib-ol-P-3-beta-D-GalNAc-(1->3)-beta-D-GlcNAc-(1->4)-(O-6-P-alpha-D-Man)]-Thr-[protein] + UDP-alpha-D-xylose = 3-O-[alpha-D-Xyl-(1->3)-beta-D-GlcA-(1->4)-beta-D-Xyl-(1->4)-Rib-ol-P-Rib-ol-P-3-beta-D-GalNAc-(1->3)-beta-D-GlcNAc-(1->4)-(O-6-P-alpha-D-Man)]-Thr-[protein] + UDP + H(+)

Left side:
- 3-O-[beta-D-GlcA-(1->3)-beta-D-Xyl-(1->4)-Rib-ol-P-Rib-ol-P-3-beta-D-GalNAc-(1->3)-beta-D-GlcNAc-(1->4)-(O-6-P-alpha-D-Man)]-Thr-[protein]: GENERIC:17482; reactive part 3-O-[beta-D-GlcA-(1->3)-beta-D-Xyl-(1->4)-Rib-ol-P-Rib-ol-P-3-beta-D-GalNAc-(1->3)-beta-D-GlcNAc-(1->4)-O-6-P-alpha-D-Man]-L-threonine residue (CHEBI:177336)
- UDP-alpha-D-xylose [UDP-α-D-xylose(2−)]: CHEBI:57632; formula C14H20N2O16P2, charge -2; SMILES O=c1ccn([C@@H]2O[C@H](COP(=O)([O-])OP(=O)([O-])O[C@H]3OC[C@@H](O)[C@H](O)[C@H]3O)[C@@H](O)[C@H]2O)c(=O)[nH]1
Right side:
- 3-O-[alpha-D-Xyl-(1->3)-beta-D-GlcA-(1->4)-beta-D-Xyl-(1->4)-Rib-ol-P-Rib-ol-P-3-beta-D-GalNAc-(1->3)-beta-D-GlcNAc-(1->4)-(O-6-P-alpha-D-Man)]-Thr-[protein]: GENERIC:17483; reactive part 3-O-[alpha-D-Xyl-(1->3)-beta-D-GlcA-(1->4)-beta-D-Xyl-(1->4)-Rib-ol-P-Rib-ol-P-3-beta-D-GalNAc-(1->3)-beta-D-GlcNAc-(1->4)-O-6-P-alpha-D-Man]-L-threonine residue (CHEBI:177352)
- UDP [UDP(3−)]: CHEBI:58223; formula C9H11N2O12P2, charge -3; SMILES O=c1ccn([C@@H]2O[C@H](COP(=O)([O-])OP(=O)([O-])[O-])[C@@H](O)[C@H]2O)c(=O)[nH]1
- H(+) [hydron]: CHEBI:15378; formula H, charge 1; SMILES [H+]
Reaction SMILES (left to right): *N[C@H](C(*)=O)[C@@H](C)O[C@H]1O[C@H](COP(=O)([O-])[O-])[C@@H](O[C@@H]2O[C@H](CO)[C@@H](O)[C@H](O[C@@H]3O[C@H](CO)[C@H](O)[C@H](OP(=O)([O-])OC[C@@H](O)[C@@H](O)[C@@H](O)COP(=O)([O-])OC[C@@H](O[C@@H]4OC[C@@H](O[C@@H]5O[C@H](C(=O)[O-])[C@@H](O)[C@H](O)[C@H]5O)[C@H](O)[C@H]4O)[C@@H](O)[C@@H](O)CO)[C@H]3NC(C)=O)[C@H]2NC(C)=O)[C@H](O)[C@@H]1O.O=C1C=CN([C@@H]2O[C@H](COP(=O)([O-])OP(=O)([O-])O[C@H]3OC[C@@H](O)[C@H](O)[C@H]3O)[C@@H](O)[C@H]2O)C(=O)N1>>*N[C@H](C(*)=O)[C@@H](C)O[C@H]1O[C@H](COP(=O)([O-])[O-])[C@@H](O[C@@H]2O[C@H](CO)[C@@H](O)[C@H](O[C@@H]3O[C@H](CO)[C@H](O)[C@H](OP(=O)([O-])OC[C@@H](O)[C@@H](O)[C@@H](O)COP(=O)([O-])OC[C@@H](O[C@@H]4OC[C@@H](O[C@@H]5O[C@H](C(=O)[O-])[C@@H](O)[C@H](O[C@H]6OC[C@@H](O)[C@H](O)[C@H]6O)[C@H]5O)[C@H](O)[C@H]4O)[C@@H](O)[C@@H](O)CO)[C@H]3NC(C)=O)[C@H]2NC(C)=O)[C@H](O)[C@@H]1O.O=C1C=CN([C@@H]2O[C@H](COP(=O)([O-])OP(=O)([O-])[O-])[C@@H](O)[C@H]2O)C(=O)N1.[H+]
Status: approved, chemically balanced.
Cross-references: MetaCyc RXN-19404; KEGG R12297

Enzymes curated in Swiss-Prot (11 proteins, 6 organisms):
- Homo sapiens (Human): LARGE1, Xylosyl- and glucuronyltransferase LARGE1 (O95461; physiological direction left-to-right; experimental; PMID:22223806, PMID:23125099, PMID:25279697, PMID:25279699); LARGE2, Xylosyl- and glucuronyltransferase LARGE2 (Q8N3Y3; physiological direction left-to-right; by similarity)
- Mus musculus (Mouse): Large2, Xylosyl- and glucuronyltransferase LARGE2 (Q5XPT3; physiological direction left-to-right; experimental; PMID:23125099, PMID:23135544); Large1, Xylosyl- and glucuronyltransferase LARGE1 (Q9Z1M7; physiological direction left-to-right; by similarity)
- Danio rerio (Zebrafish) (Brachydanio rerio): large2, Xylosyl- and glucuronyltransferase LARGE2s (Q66PG1; physiological direction left-to-right; by similarity); large1, Xylosyl- and glucuronyltransferase LARGE1 (Q66PG2; physiological direction left-to-right; by similarity)
- Gallus gallus (Chicken): LARGE1, Xylosyl- and glucuronyltransferase LARGE1 (Q66PG3; physiological direction left-to-right; by similarity); LARGE2, Xylosyl- and glucuronyltransferase LARGE2s (Q66PG4; physiological direction left-to-right; by similarity)
- Rattus norvegicus (Rat): Large2, Xylosyl- and glucuronyltransferase LARGE2 (Q6P7A1; physiological direction left-to-right; by similarity)
- Xenopus laevis (African clawed frog): large2-b, Xylosyl- and glucuronyltransferase LARGE2s (Q32NJ7; physiological direction left-to-right; by similarity); large2-a, Xylosyl- and glucuronyltransferase LARGE2s (Q6PA90; physiological direction left-to-right; by similarity)

Literature: PMID:23125099, PMID:22223806
